Reaction catalysed:
- Hydrolysis of internal alpha-D-arabinofuranoside bonds in D-arabinans

This is EC 3.2.1.226, D-arabinan endo alpha-(1,5)-arabinofuranosidase.
Other names: endo-D-arabinanase
Class: Hydrolases (EC 3.-.-.-) > Glycosylases (EC 3.2.-.-) > Glycosidases, i.e. enzymes hydrolyzing O- and S-glycosyl compounds (EC 3.2.1.-)
Comments:
- The enzyme hydrolyzes alpha-(1->5)-D-arabinofuranoside bonds in D-arabinan core structure of lipoarabinomannan and arabinogalactan of mycobacterial cell wall. cf. EC 3.2.1.224 and EC 3.2.1.225.
